Dopamine
Papio, Comparative Toxicogenomics Database, MeSH D004298

Interactions in context:
- [Vigabatrin results in decreased activity of ABAT protein] inhibits the reaction [Cocaine results in increased abundance of Dopamine] (PMID 9723781)
